L-serine biosynthesis in Salmonella gallinarum

Class: Amino-acid biosynthesis

Sub-pathway: L-serine from 3-phospho-D-glycerate
Step 2 of 3: Phosphoserine aminotransferase, gene serC, UniProt P62676, EC 2.6.1.52
  O-phospho-L-serine + 2-oxoglutarate = 3-phosphooxypyruvate + L-glutamate [RHEA:14329]
  4-(phosphooxy)-L-threonine + 2-oxoglutarate = (R)-3-hydroxy-2-oxo-4-phosphooxybutanoate + L-glutamate [RHEA:16573]
  Cofactors: pyridoxal 5'-phosphate
  Location: Cytoplasm
  Function: Catalyzes the reversible conversion of 3-phosphohydroxypyruvate to phosphoserine and of 3-hydroxy-2-oxo-4-phosphonooxybutanoate to phosphohydroxythreonine.
  Evidence for the pathway: by sequence model
